Pathway: protein lipoylation via exogenous pathway
Organism: Salmonella dublin (strain CT_02021853)

Class: Protein modification

Sub-pathway: protein N(6)-(lipoyl)lysine from lipoate
Step 1 of 2: Lipoate-protein ligase A, gene lplA (SeD_A4987), UniProt B5FTD0, EC 6.3.1.20
  L-lysyl-[lipoyl-carrier protein] + (R)-lipoate + ATP = N(6)-[(R)-lipoyl]-L-lysyl-[lipoyl-carrier protein] + AMP + diphosphate + H(+) [RHEA:49288]
  Location: Cytoplasm
  Evidence for the pathway: by sequence model
Step 2 of 2: Lipoate-protein ligase A, gene lplA (SeD_A4987), UniProt B5FTD0, EC 6.3.1.20
  L-lysyl-[lipoyl-carrier protein] + (R)-lipoate + ATP = N(6)-[(R)-lipoyl]-L-lysyl-[lipoyl-carrier protein] + AMP + diphosphate + H(+) [RHEA:49288]
  Location: Cytoplasm
  Evidence for the pathway: by sequence model
